16S rRNA (guanine(1405)-N(7))-methyltransferase
KEGG ortholog K18845
Symbol: rmt, armA
EC: 2.1.1.179

[Functional classification]
KEGG Orthology (KO) > Brite Hierarchies > Protein families: genetic information processing > Ribosome biogenesis
KEGG Orthology (KO) > Brite Hierarchies > Protein families: signaling and cellular processes > Antimicrobial resistance genes
Enzymes > 2. Transferases > 2.1  Transferring one-carbon groups > 2.1.1  Methyltransferases > 2.1.1.179  16S rRNA (guanine1405-N7)-methyltransferase
Ribosome biogenesis > Prokaryotic type > rRNA modification factors > 16S rRNA modification factors
Antimicrobial resistance genes > Gene variants > Aminoglycoside resistance genes > 16S rRNA methyltransferases
Antimicrobial resistance: KEGG signatures [br01600.html] > Signature KOs for antimicrobial resistance

[Cross-references]
GO: 0070043

[References]
Davis MA et al. Discovery of a gene conferring multiple-aminoglycoside resistance in Escherichia coli. Antimicrob Agents Chemother 54:2666-9 (2010) PMID:20368404
